Organism: Homo sapiens

Complexes listed under this subunit:
- BID, [this subunit] [PDB; PDB:1zy3]
- [this subunit] x2 [PDB; PDB:4cim, PDB:2y6w]
- BIK:BCL-w complex: BIK, [this subunit] [ComplexPortal; PMID 14755292]

Subunit: BCL2L2